DPM1, dolichyl-phosphate beta-D-mannosyltransferase (Saccharomyces cerevisiae S288c)

Lipid-related gene in the LIPID MAPS Proteome Database (LMP007360). Gene ID 856313. UniProt P14020.

Synonyms: SED3
EC Number: 2.4.1.83
Biophysicochemical Properties: Kinetic parameters: KM=1.2 uM for GDP-mannose {ECO:0000269 PubMed:15548536}; Vmax=25.1 nmol/min/mg enzyme for GDP-mannose {ECO:0000269 PubMed:15548536}; Note=For the phosphorylated protein, the Vmax increases to 146.7 nmol/min/mg enzyme, whereas the KM stays at 1.1 uM for GDP- mannose, increasing the catalytic efficiency 6-fold.;
Biophysicochemical Properties: Kinetic parameters: KM=1.2 uM for GDP-mannose ; Vmax=25.1 nmol/min/mg enzyme for GDP-mannose ; Note=For the phosphorylated protein, the Vmax increases to 146.7 nmol/min/mg enzyme, whereas the KM stays at 1.1 uM for GDP- mannose, increasing the catalytic efficiency 6-fold.;
Catalytic Activity: GDP-mannose + dolichyl phosphate = GDP + dolichyl D-mannosyl phosphate.
Function: Transfers mannose from GDP-mannose to dolichol monophosphate to form dolichol phosphate mannose (Dol-P-Man) which is the mannosyl donor in pathways leading to N-glycosylation, glycosyl phosphatidylinositol membrane anchoring, and O- mannosylation of proteins.
Pathway: Protein modification; protein glycosylation.
Similarity: Belongs to the glycosyltransferase 2 family
Similarity: Belongs to the glycosyltransferase 2 family. {ECO:0000305}.
Subcellular Location: Endoplasmic reticulum membrane {ECO:0000269 PubMed:14562095, ECO:0000269 PubMed:15657391}; Single-pass type IV membrane protein {ECO:0000269 PubMed:14562095, ECO:0000269 PubMed:15657391}.
Subcellular Location: Endoplasmic reticulum membrane ; Single-pass type IV membrane protein {ECO:0000269 PubMed:14562095, ECO:0000269 PubMed:15657391}.
Subunit: Interacts with the C-terminus of SAC1, thereby sequestering it to the endoplasmic reticulum in exponentially growing cells. Under nutrient limitation conditions, this interaction is rapidly abolished
Subunit: Interacts with the C-terminus of SAC1, thereby sequestering it to the endoplasmic reticulum in exponentially growing cells. Under nutrient limitation conditions, this interaction is rapidly abolished. {ECO:0000269 PubMed:15657391}.
KEGG pathways: Metabolic pathways; N-Glycan biosynthesis
BioCyc pathways: dolichyl phosphate D-mannose biosynthesis
GO function: dolichyl-phosphate beta-D-mannosyltransferase activity (IDA)
GO process: GPI anchor biosynthetic process (IMP); mannosylation (IDA); protein N-linked glycosylation (IMP); protein O-linked glycosylation (IMP)
GO component: endoplasmic reticulum (IDA); integral component of membrane (IEA); nuclear outer membrane-endoplasmic reticulum membrane network (IDA)
Domains: Glycosyltransferase 2-like; Nucleotide-diphospho-sugar transferases